hydroquinone (part 1 of 5)
Homo sapiens, Comparative Toxicogenomics Database, MeSH C031927

Hydroquinone results in decreased expression of mRNA:
- A4GALT, ACE2, ACTR3-AS1, AFAP1, AGGF1, AKR1B10, ANKDD1A, AQP3, ARHGAP42, ARHGEF26, ARL3, BAG1, BCL11A, BCL11B, BDH2, BIRC3, BST2, BTN3A3, BUB3, CA3, CA9, CALHM6, CALML3, CAVIN2, CCDC127, CCDC163, CCDC8, CCDC88C, CCSAP, CDCA7, CDH26, CDKN1C, CEP15, CFAP44, CHP2, CLCA4, CLDN8, CLEC2B, CMPK2, COL5A2, CSRNP3, CSRP2, DAPL1, DBT, DDAH1, DDX60, DEPDC7, DFFB, DNER, DTX3L, DUSP19, DZIP1, EDN1, EDN2, EDRF1-DT, EEF2K, EID3, ELOVL5, ELP2, EML2-AS1, ERICH5, ESR1, EXOSC3, F2R, FAHD2A, FAM117B, FAM13A, FGFR3, FZD2, GARS1-DT, GAS1, GASK1B, GBP2, GLMP, GLUL, GMPR, GOSR2, GPR155, GPR15LG, GPRC5A, GVINP1, HERC5, HFE, ID3, IFI44, IFI44L, IFI6, IFIH1, IFIT1, IFIT3, IFIT5, IFITM1, IGFBP3, IL33, IRS1, ISG15, JRK, KBTBD6, KBTBD7, KCNJ15, KDM6A, KICS2, KLHL31, KLRG2, KRT13, KRT19, KRT24, LEMD1, LGR4, LINC00324, LINC01140, LINC02076, LINC03124, LRRC27, LRRIQ3, LSS, LY6E, MAP7D2, MBNL3, MCTP2, METTL21A, MID1, MOB3B, MTHFD1, MTUS1, MX1, MYCL, MYLIP, MYO1F, N4BP2L1, NEDD4L, NEFH, NID1, NIPAL3, NR4A2, NUDT16, OAS1, OAS2, OR2C1, PABPC4L, PAICS, PAIP2B, PALMD, PARP9, PAXIP1-AS2, PBX1, PDCD4, PDE11A, PDE4B, PEG3 (PMID 31256213)
- PIK3C3, PIK3IP1, PITX2, PKIA, PLAAT4, PLD1, PLLP, POLR1B, PPTC7, PTGR2, PYHIN1, RAB30, RAB7B, RABGAP1L, RECK, REPS1, RFX5, RIOK2, RNASE4, RNASEL, ROR1, RPLP2P1, RPS4XP9, RRP12, SATB1, SBK1, SCARA3, SCFD2, SELENOP, SEPTIN6, SESN3, SFRP1, SH3RF2, SIK1, SIRPB2, SLC16A6, SLC2A12, SLC2A5, SLC5A3, SMAD5-AS1, SOX11, SOX2, SOX4, SP110, SPINK4, SPINK6, ST6GALNAC5, STAT1, STXBP6, SYCP2L, TAF3, TCEANC, TCF4, TENM4, TGFBR3, THNSL1, TK2, TLR3, TMC6, TMEM106A, FAABTP, TMEM97, TMT1A, TNFSF11, TSHZ1, TTC14, USP51, VAPA, VSNL1, VWDE, WNT4, XAF1, XPNPEP3, ZFP2, ZNF10, ZNF44, ZNF684 (PMID 31256213)
- BORA, CCNF, CDCA2, CENPA, SACK1D, FBXO5, H1-3, H1-4, H1-5, H2AC12, H2AC13, H2AC14, H2AC18, H2AC20, H2AC21, H3C2, H3C3, H4C1, H4C12, H4C14, H4C2, H4C3, H4C5, H4C6, H4C8, HJURP, HMGB2, HYLS1, KIF18A, PSRC1, TNFRSF10D, TRIM59 (PMID 23416264)
- MIR106B, MIR107, MIR126, MIR1260B, MIR130A, MIR15A, MIR15B, MIR17, MIR185, MIR18A, MIR19A, MIR20A, MIR20B, MIR25, MIR29A, MIR29C, MIR342, MIR3651, MIR378A, MIR4284, MIR4454, MIR4530, MIR494, MIR5100, MIR93, MIRLET7G (PMID 28733890)
- BAD, BNIP3, CASP3, CASP6, CASP9, DAP, FADD, FOS, TNFRSF10B, TNFRSF25, TNFSF12, TRAF4 (PMID 15452088)
- CHAC1, DEPTOR, FUT1, INHBE, JCHAIN, LAMB2P1, LINC01749, MROH5, SLC7A11-AS1, TMT1B (PMID 29221148)
- DNMT1, DNMT3A, DNMT3B, ERBB2, MBD2, MYB, MYC (PMID 22245671)
- IRAK1, NFKB1, NFKB2, TRAF6 (PMID 30090394)
- CDKN2A, RB1 (PMID 33932074)
- CXCL12, JAG1 (PMID 22960397)
- ELAVL1, SIRT3 (PMID 35302183)
- GATA1, GATA2 (PMID 21414390)
- ITGB1, ITGB2 (PMID 19148301)
- NRAS, TP53 (PMID 26047893)
- SOD1, SOD2 (PMID 15816534)
- ATF6 (PMID 37148176)
- COL4A1 (PMID 18055817)
- LINC00173 (PMID 35135009)
- MC1R (PMID 23738040)
- MIR122 (PMID 23791922)
- MIR223 (PMID 35698848)
- NFE2L2 (PMID 31967339)
- S100A7A (PMID 25240866)
- ST3GAL3 (PMID 23776099)
- TJP2 (PMID 28983606)
- WNT5A (PMID 39179171)

Hydroquinone results in increased expression of mRNA:
- ABCC3, ADAP2, ADPRH, ADTRP, AIFM2, ALDH1L2, ALDH3A1, ALOX12, ALOX12B, ALOXE3, ALPK1, ANXA1, ANXA3, ARG1, ARG2, ARHGAP27, ARHGEF2, ASNS, ASPRV1, ATF3, ATP2C2, ATP6V1C2, AZGP1, BAMBI, BPIFC, CLMB, CALB2, CALCB, CARD18, CBS, CCN2, CCNA1, CDSN, CEMIP, CES1, CFLAR, CH25H, CHAC1, CHST2, CLIC3, CLMP, CNFN, COXFA4L3, CRCT1, CRISPLD2, CSGALNACT1, CST6, CTH, CYSRT1, DAPP1, DCUN1D3, DIRC3, DUSP5, DUSP6, ECM2, EGR3, EIF4EBP1, ELF5, ELMOD1, ELOVL4, EPB41L3, EPS8L1, EREG, ETV4, EXOSC6, FAM43A, FIBIN, FOSL1, FRY, FSIP1, FUT3, G0S2, GBA1LP, GCLM, GDA, GDPD3, GFPT1, GK, GLRX, GOT1, GPAT3, GPX2, GRB10, GRHL1, GTPBP2, GUCY1B1, HBEGF, HDAC9, HOXD-AS2, HSD17B2, HSPA13, ID1, ID4, IER3, IFRD1, IL1A, IL1B, IL38, IL36G, IL36RN, INHBA, INPP4B, KLF2, KLF7, KLK6, KRT23, KRT78, KRT80, LCN2, LGALSL, LINC00328, LINC03040, LIPG, LY96, LYPD5, MAFF, MAP1B, MARCHF3, MBOAT2, MCTP1, MIR5188, MMP1, MMP3, MPZL3, NBR2, NCF2, NFATC2, NIBAN1, NRSN2-AS1, NWD2, OLAH, OVOL1, P2RX4, PCK2, PGLYRP4, PHLDA1, PI3, PIM1, PKP2, PLCXD1, PMFBP1, PPARD, PPP1R15A, PRDM1, PRR9, PRSS3, PSAPL1, PTGS2, PYGB, QPCT (PMID 31256213)
- RAB3B, RBCK1, RDH12, RFTN1, RGS17, RHCG, RNASE7, RPS6KA2, RRAD, S100A7, S100P, SCG5, SDR9C7, SEC24D, SERPINA12, SERPINB9, SERPINE2, SFTA2, SGCG, SH3BGR, SH3BP2, SH3KBP1, SH3PXD2A-AS1, SH3TC1, SIAH1, SLC5A1, SLC7A11, SMIM5, SNX24, SPINK1, SPRY4, STK40, SYBU, TKT, TMEM125, TMEM200A, TMEM45B, TNFAIP2, TNFRSF12A, TNIK, TPRG1, TRIB1, TRIB3, TRIM62, TSLP, UGCG, UNC5B, UNC5B-AS1, UPP1, VASN, VLDLR, VSIG10L, WFDC12, XKRX, ZBED2, ZNF578, ZNF662, ZNF83 (PMID 31256213)
- AEN, BBC3, BTG2, CCNE2, CDKN1A, CYP1A1, CYP1B1, DDIT3, DDIT4, ELF3, GADD45A, GDF15, PPM1D, SESN1, SESN2, STC2, TIPARP, TP53INP1 (PMID 23416264)
- ALDH2, ATF4, BIRC3, DNAJA1, DNAJB1, FTH1, HSPA2, MGST1, PRDX1, RECQL4, TRADD, TXN, TXNRD1 (PMID 15452088)
- FLG, FLG2, IVL, LCE2B, LCE3D, LORICRIN, RPTN, S100A12, S100A9, SPRR2B, SPRR2C, SPRR2G, SPRR3 (PMID 25240866)
- AMBP, CRYBG2, HBBP1, LGALS9, LILRP2, LINC01480, LRRC71, MDM2, NEURL1B, NMRAL2P, NRBP2, OASL (PMID 29221148)
- CTNNB1, MYC, WNT2B (PMID 39179171)
- KITLG, RUNX2, WNT5A (PMID 22960397)
- ATG5, BECN1 (PMID 28263894)
- CCND1, E2F1 (PMID 33932074)
- MT-CO1, TYR (PMID 23738040)
- GCLC, SFN (PMID 23940045)
- HDAC1, HDAC2 (PMID 27220438)
- HMOX1, NQO1 (PMID 29508652)
- MPL, RAF1 (PMID 22245671)
- NOX4, TNF (PMID 35302183)
- BCL2 (PMID 27515134)
- CNMD (PMID 19525446)
- CYP2E1 (PMID 30567741)
- DNMT1 (PMID 35135009)
- DNMT3A (PMID 31899212)
- E4F1 (PMID 30506647)
- MIR155 (PMID 30448557)
- MIR451A (PMID 28733890)
- MMP9 (PMID 26807887)
- NEU3 (PMID 23776099)
- PRKDC (PMID 20036648)
- RB1 (PMID 37951342)
- TNFRSF9 (PMID 22723965)
- UCA1 (PMID 34612549)
- VEGFA (PMID 29124153)

Hydroquinone results in increased expression of protein:
- ATF6, EIF2AK3, ERN1, GSDMD, NLRP3, PYCARD (PMID 36646296)
- CCL11, CCL2, CCL3, CCL4, CCL5 (PMID 17572062)
- E4F1, HDAC1, HDAC2, MBD2, NFKB1 (PMID 30448557)
- CTNNB1, MYC, SUV39H1, WNT2B (PMID 39179171)
- GCLM, GSS, HMOX1, NQO1 (PMID 21059386)
- ARNT, CYCS, CYP1A1 (PMID 35123993)
- ATG7, NOX4, SIDT2 (PMID 35302183)
- BAX, BCL2, TP53 (PMID 28843007)
- CCNE1, CDK2, CDK4 (PMID 37951342)
- COL1A1, COL4A1, LAMA4 (PMID 18055817)
- MT-CO1, FTH1, TYR (PMID 23738040)
- ATF4, HSPA5 (PMID 24053669)
- BCL2L1, MCL1 (PMID 35561756)
- BECN1, PARP1 (PMID 28263894)
- CCND1, E2F1 (PMID 33932074)
- CDKN1A, KRAS (PMID 27515134)
- DDIT3, XBP1 (PMID 32334435)
- FAS, FASLG (PMID 23776099)
- FLG, IVL (PMID 25240866)
- IL1A, TNF (PMID 28836394)
- SOD1, SOD2 (PMID 32141582)
- TNFRSF1A, TNFRSF1B (PMID 34200499)
- AATF (PMID 26822515)
- ADAM17 (PMID 23791922)
- ATG12 (PMID 37148176)
- BRCA1 (PMID 29421518)
- CD86 (PMID 19665512)
- CXCL8 (PMID 15356918)
- CYP2E1 (PMID 30567741)
- H2AX (PMID 22981619)
- MMP9 (PMID 33771647)
- NFE2L2 (PMID 28645578)
- PPP2CA (PMID 23288922)
- PRKDC (PMID 20036648)
- RAD51 (PMID 39029599)
- RB1 (PMID 26047893)
- TP53 (PMID 17875398)

Hydroquinone results in decreased expression of protein:
- DNMT1, DNMT3A, EHMT2, EZH2, UHRF1 (PMID 27979589)
- BIRC5, CCND1, CTNNB1, LEF1 (PMID 28886972)
- BCL2, BCL2L1, ZFP36 (PMID 23288922)
- CDKN2A, RB1, TP53 (PMID 33771647)
- ATF6, CASP9 (PMID 37148176)
- BAX, CASP3 (PMID 27515134)
- ELAVL1, SIRT3 (PMID 35302183)
- GYPA, TFRC (PMID 21414390)
- KEAP1 (PMID 36646296)
- MACROH2A1 (PMID 35698848)
- PARP1 (PMID 26822515)
- SQSTM1 (PMID 28263894)
- TRAF6 (PMID 30090394)
- WNT5A (PMID 39179171)

Hydroquinone results in increased phosphorylation of protein:
- FOS, MAPK1, MAPK3, MAPK8 (PMID 23791922)
- ATF2, CREB1, JUN (PMID 23288922)
- EIF2AK3, EIF2S1 (PMID 24053669)
- H2AX (PMID 18835433)
- MAPK14 (PMID 35302183)
- RELA (PMID 36646296)
- SPI1 (PMID 16642264)

Hydroquinone affects the expression of mRNA:
- CCN1, FN1, MMP15, MMP3 (PMID 15452088)
- DNMT1, DNMT3B, HOTAIRM1 (PMID 31899212)
- KRAS, SIRT1 (PMID 27515134)
- DKK1 (PMID 22960397)
- DNMT3A (PMID 34612549)
- HRAS (PMID 26047893)
- MIR146A (PMID 30090394)

Hydroquinone affects the expression of protein:
- ARHGDIA, LMNA, PA2G4, PGLS (PMID 17181942)
- GRB2, LASP1, TALDO1, TARDBP (PMID 20021034)
- HRAS, PARP1 (PMID 26047893)
- SIRT1, TP53 (PMID 27515134)

Hydroquinone results in increased cleavage of protein:
- BID, CASP8 (PMID 23288922)
- CASP3, CASP9 (PMID 15777082)
- CASP7, PARP1 (PMID 19064679)
- CASP1 (PMID 36646296)
- CASP4 (PMID 24053669)

Hydroquinone results in increased secretion of protein:
- IL10, IL1RN, VEGFA (PMID 23559866)
- CXCL8, TNF (PMID 17118622)
- CCL2 (PMID 20946948)
- IL18 (PMID 36646296)
- MMP9 (PMID 26807887)

Hydroquinone results in decreased activity of protein:
- CASP3, CASP7 (PMID 22960397)
- SOD1, SOD2 (PMID 15816534)
- MMP2 (PMID 16936130)
- TNF (PMID 9571986)
- TOP2A (PMID 11468185)

Hydroquinone results in decreased secretion of protein:
- CCL2, CXCL8, IL6 (PMID 22302391)
- CSF2, CXCL12, IL15 (PMID 23559866)

Hydroquinone affects the localization of protein:
- BACH1 (PMID 28645578)
- CTNNB1 (PMID 30567741)
- CYCS (PMID 15777082)
- JUN (PMID 26807887)
- RELA (PMID 30090394)

Hydroquinone results in decreased phosphorylation of protein:
- AKT1, MTOR (PMID 37148176)
- MAPK1, MAPK3 (PMID 23288922)

Hydroquinone results in increased activity of protein:
- CASP3, CASP9 (PMID 15816534)
- CASP8 (PMID 23776099)
- TRPA1 (PMID 21591660)

Hydroquinone results in increased expression of protein modified form:
- CASP3, CASP7, CASP9 (PMID 28886972)

Hydroquinone affects the methylation of promoter:
- GCLC, SFN (PMID 23940045)
- HOTAIRM1 (PMID 31899212)

Hydroquinone results in increased degradation of protein:
- CASP3, PARP1 (PMID 35302183)

Hydroquinone results in increased degradation of mRNA:
- ELAVL1, SIRT3 (PMID 35302183)

Hydroquinone results in decreased expression of:
- MIR25 (PMID 35302183)
- MIR7-2 (PMID 37951342)

Hydroquinone results in increased ADP-ribosylation of protein:
- AATF (PMID 26822515)

Hydroquinone affects the localization of protein modified form:
- H2AX (PMID 20036648)

Hydroquinone results in increased expression of protein alternative form:
- H2AX (PMID 21267443)

Hydroquinone results in decreased methylation of promoter:
- HBB (PMID 23973255)

Hydroquinone results in increased lipidation of protein:
- MAP1LC3B (PMID 37148176)

Hydroquinone results in decreased methylation of gene:
- MPL (PMID 22245671)

Hydroquinone results in increased activity of promoter:
- NFE2L2 (PMID 21643505)

Hydroquinone results in increased localization of protein:
- NFE2L2 (PMID 39029599)

Hydroquinone affects the phosphorylation of protein:
- NFKBIA (PMID 30090394)

Hydroquinone affects the activity of protein:
- TOP2A (PMID 15833037)

Hydroquinone results in decreased expression of protein alternative form:
- XBP1 (PMID 24053669)

Hydroquinone results in increased splicing of mRNA:
- XBP1 (PMID 24053669)

Interactions in context:
- PARP1 protein affects the reaction [hydroquinone results in increased expression of AATF protein] (PMID 26822515)
- 4-(4-fluorophenyl)-2-(4-hydroxyphenyl)-5-(4-pyridyl)imidazole inhibits the reaction [hydroquinone results in increased expression of ADAM17 protein] (PMID 23791922)
- 4-(4-fluorophenyl)-2-(4-hydroxyphenyl)-5-(4-pyridyl)imidazole inhibits the reaction [hydroquinone results in increased expression of and results in increased stability of ADAM17 mRNA] (PMID 23791922)
- ADAM17 protein affects the reaction [hydroquinone results in increased secretion of TNF protein] (PMID 23791922)
- ATF2 protein affects the reaction [hydroquinone results in increased expression of ADAM17 mRNA] (PMID 23791922)
- ATF2 protein affects the reaction [hydroquinone results in increased expression of ADAM17 protein] (PMID 23791922)
- FOS protein affects the reaction [hydroquinone results in increased expression of ADAM17 mRNA] (PMID 23791922)
- FOS protein affects the reaction [hydroquinone results in increased expression of ADAM17 protein] (PMID 23791922)
- hydroquinone results in increased expression of and results in increased stability of ADAM17 mRNA (PMID 23791922)
- JUN protein affects the reaction [hydroquinone results in increased expression of ADAM17 mRNA] (PMID 23791922)
- JUN protein affects the reaction [hydroquinone results in increased expression of ADAM17 protein] (PMID 23791922)
- MIR122 mRNA affects the reaction [hydroquinone results in increased expression of ADAM17 protein] (PMID 23791922)
- MIR122 mRNA affects the reaction [hydroquinone results in increased expression of and results in increased stability of ADAM17 mRNA] (PMID 23791922)
- pyrazolanthrone inhibits the reaction [hydroquinone results in increased expression of ADAM17 protein] (PMID 23791922)
- pyrazolanthrone inhibits the reaction [hydroquinone results in increased expression of and results in increased stability of ADAM17 mRNA] (PMID 23791922)
- hydroquinone inhibits the reaction [Estradiol results in increased expression of ADARB2 mRNA] (PMID 28704378)
- 2-methyl-2H-pyrazole-3-carboxylic acid (2-methyl-4-o-tolylazophenyl)amide inhibits the reaction [hydroquinone results in increased expression of and affects the localization of AHR protein] (PMID 35123993)
- Acetylcysteine inhibits the reaction [hydroquinone results in increased expression of AHR protein] (PMID 35123993)
- hydroquinone results in increased expression of and affects the localization of AHR protein (PMID 35123993)
- 4-phenylbutyric acid inhibits the reaction [hydroquinone results in decreased phosphorylation of AKT1 protein] (PMID 37148176)
- Acetylcysteine inhibits the reaction [hydroquinone results in decreased phosphorylation of AKT1 protein] (PMID 37148176)
- ALB protein binds to and affects the transport of hydroquinone (PMID 8831264)
- 2-methyl-2H-pyrazole-3-carboxylic acid (2-methyl-4-o-tolylazophenyl)amide inhibits the reaction [hydroquinone results in increased expression of ARNT protein] (PMID 35123993)
- 4-(4-fluorophenyl)-2-(4-hydroxyphenyl)-5-(4-pyridyl)imidazole inhibits the reaction [hydroquinone results in increased phosphorylation of ATF2 protein] (PMID 23288922, 23791922)
- ATF2 protein affects the reaction [hydroquinone results in decreased expression of MIR122 mRNA] (PMID 23791922)
- ATF2 protein affects the reaction [hydroquinone results in increased expression of PPP2CA protein] (PMID 23288922)
- ATF2 protein affects the reaction [hydroquinone results in increased expression of TNF protein] (PMID 23288922)
- hydroquinone promotes the reaction [ATF2 protein binds to MIR122 promoter] (PMID 23791922)
- hydroquinone promotes the reaction [ATF2 protein binds to PPP2CA promoter] (PMID 23288922)
- pyrazolanthrone inhibits the reaction [hydroquinone results in increased phosphorylation of ATF2 protein] (PMID 23791922)
- 2-methyl-2H-pyrazole-3-carboxylic acid (2-methyl-4-o-tolylazophenyl)amide inhibits the reaction [hydroquinone results in increased expression of ATF6 protein] (PMID 36646296)
- 4-phenylbutyric acid inhibits the reaction [hydroquinone results in decreased expression of ATF6 protein] (PMID 37148176)
- 4-phenylbutyric acid inhibits the reaction [hydroquinone results in increased expression of ATF6 protein] (PMID 36646296)
- Acetylcysteine inhibits the reaction [hydroquinone results in decreased expression of ATF6 protein] (PMID 37148176)
- ATF6 protein affects the reaction [hydroquinone results in decreased phosphorylation of MTOR protein] (PMID 37148176)
- ATF6 protein affects the reaction [hydroquinone results in increased expression of BAX protein] (PMID 37148176)
- ATF6 protein affects the reaction [hydroquinone results in increased lipidation of MAP1LC3B protein] (PMID 37148176)
- [Sirolimus co-treated with hydroquinone] results in decreased expression of ATF6 protein (PMID 37148176)
- PARP1 protein promotes the reaction [hydroquinone results in increased expression of ATG5 mRNA] (PMID 28263894)
- SIRT1 protein inhibits the reaction [hydroquinone results in increased expression of ATG5 mRNA] (PMID 28263894)
- [ferric chloride results in increased oxidation of hydroquinone] promotes the reaction [hydroquinone analog binds to BACH1 protein] (PMID 28645578)
- hydroquinone promotes the reaction [benzyloxycarbonylleucyl-leucyl-leucine aldehyde results in increased ubiquitination of BACH1 protein] (PMID 28645578)
- 2-methyl-2H-pyrazole-3-carboxylic acid (2-methyl-4-o-tolylazophenyl)amide inhibits the reaction [hydroquinone results in increased expression of BAX protein] (PMID 35123993)
- 4,6-dimorpholino-N-(4-nitrophenyl)-1,3,5-triazin-2-amine inhibits the reaction [hydroquinone results in increased expression of BAX protein] (PMID 37148176)
- 4-phenylbutyric acid inhibits the reaction [hydroquinone results in increased expression of BAX protein] (PMID 37148176)
- [ABT-737 co-treated with hydroquinone] results in increased expression of BAX protein (PMID 28843007)
- Acetylcysteine inhibits the reaction [hydroquinone results in increased expression of BAX protein] (PMID 37148176)
- CDKN2A protein affects the reaction [hydroquinone results in decreased expression of BAX protein] (PMID 33932074)
- PARP1 protein inhibits the reaction [hydroquinone results in decreased expression of BAX protein] (PMID 33771647)
- Sirolimus promotes the reaction [hydroquinone results in increased expression of BAX protein] (PMID 37148176)
- XAV939 inhibits the reaction [hydroquinone results in decreased expression of BAX mRNA] (PMID 39179171)
- XAV939 inhibits the reaction [hydroquinone results in decreased expression of BAX protein] (PMID 39179171)
- CDKN2A protein affects the reaction [hydroquinone results in increased expression of BCL2 protein] (PMID 33932074)
- PARP1 protein affects the reaction [hydroquinone results in decreased expression of BCL2 protein] (PMID 28983606)
- [PARP1 protein affects the susceptibility to hydroquinone] which affects the expression of BCL2 protein (PMID 28444915)
- [PARP1 protein co-treated with hydroquinone] results in increased expression of BCL2 protein (PMID 33771647)
- XAV939 inhibits the reaction [hydroquinone results in increased expression of BCL2L1 mRNA] (PMID 39179171)
- XAV939 inhibits the reaction [hydroquinone results in increased expression of BCL2L1 protein] (PMID 39179171)
- PARP1 protein promotes the reaction [hydroquinone results in increased expression of BECN1 mRNA] (PMID 28263894)
- SIRT1 protein inhibits the reaction [hydroquinone results in increased expression of BECN1 mRNA] (PMID 28263894)
- FADD protein affects the reaction [hydroquinone results in increased cleavage of BID protein] (PMID 23288922)
- Lithium Chloride inhibits the reaction [hydroquinone results in decreased expression of BIRC5 protein] (PMID 28886972)
- 4-(4-fluorophenyl)-2-(4-hydroxyphenyl)-5-(4-pyridyl)imidazole inhibits the reaction [[WEHI-539 co-treated with venetoclax co-treated with hydroquinone] results in decreased expression of BTRC protein] (PMID 35561756)
- BTRC protein affects the reaction [[WEHI-539 co-treated with venetoclax co-treated with hydroquinone] results in increased expression of PMAIP1 protein] (PMID 35561756)
- BTRC protein affects the reaction [[WEHI-539 co-treated with venetoclax co-treated with hydroquinone] results in increased expression of SP1 protein] (PMID 35561756)
- Chloroquine inhibits the reaction [[WEHI-539 co-treated with venetoclax co-treated with hydroquinone] results in decreased expression of BTRC mRNA] (PMID 35561756)
- Dactinomycin promotes the reaction [[WEHI-539 co-treated with venetoclax co-treated with hydroquinone] results in decreased expression of BTRC mRNA] (PMID 35561756)
- [WEHI-539 co-treated with venetoclax co-treated with hydroquinone] results in decreased expression of BTRC mRNA (PMID 35561756)
- [WEHI-539 co-treated with venetoclax co-treated with hydroquinone] results in decreased expression of BTRC protein (PMID 35561756)
- 2-methyl-2H-pyrazole-3-carboxylic acid (2-methyl-4-o-tolylazophenyl)amide inhibits the reaction [hydroquinone results in increased cleavage of CASP1 protein] (PMID 36646296)
- 4-phenylbutyric acid inhibits the reaction [hydroquinone results in increased cleavage of CASP1 protein] (PMID 36646296)
- Acetylcysteine inhibits the reaction [hydroquinone results in increased cleavage of CASP1 protein] (PMID 36646296)
- 2-methyl-2H-pyrazole-3-carboxylic acid (2-methyl-4-o-tolylazophenyl)amide inhibits the reaction [hydroquinone results in increased expression of CASP12 protein] (PMID 36646296)
- 4-phenylbutyric acid inhibits the reaction [hydroquinone results in increased expression of CASP12 protein] (PMID 36646296)
- 2-methyl-2H-pyrazole-3-carboxylic acid (2-methyl-4-o-tolylazophenyl)amide inhibits the reaction [hydroquinone results in increased cleavage of CASP3 protein] (PMID 35123993)
- 2-tert-butylhydroquinone inhibits the reaction [hydroquinone results in increased cleavage of CASP3 protein] (PMID 35123993)
- Acetylcysteine inhibits the reaction [hydroquinone results in increased activity of CASP3 protein] (PMID 15816534)
- Acetylcysteine inhibits the reaction [hydroquinone results in increased cleavage of CASP3 protein] (PMID 35123993)
- FADD protein affects the reaction [hydroquinone results in increased cleavage of CASP3 protein] (PMID 23288922)
- hydroquinone results in decreased expression of and results in increased cleavage of CASP3 protein (PMID 37148176)
- IGF1 protein inhibits the reaction [hydroquinone results in increased expression of CASP3 protein modified form] (PMID 28886972)
- Lithium Chloride inhibits the reaction [hydroquinone results in increased expression of CASP3 protein modified form] (PMID 28886972)
- NOX4 protein promotes the reaction [hydroquinone results in increased degradation of CASP3 protein] (PMID 35302183)
- Okadaic Acid inhibits the reaction [hydroquinone results in increased cleavage of CASP3 protein] (PMID 23288922)
- PARP1 protein affects the reaction [hydroquinone results in increased cleavage of CASP3 protein] (PMID 26335980)
- [PARP1 protein affects the susceptibility to hydroquinone] which affects the expression of and affects the activity of CASP3 protein (PMID 28444915)
- XAV939 inhibits the reaction [hydroquinone results in decreased expression of CASP3 mRNA] (PMID 39179171)
- XAV939 inhibits the reaction [hydroquinone results in decreased expression of CASP3 protein] (PMID 39179171)
- Lithium Chloride inhibits the reaction [hydroquinone results in increased expression of CASP7 protein modified form] (PMID 28886972)
- WRN protein inhibits the reaction [hydroquinone results in increased cleavage of CASP7 protein] (PMID 19064679)
- FADD protein affects the reaction [hydroquinone results in increased cleavage of CASP8 protein] (PMID 23288922)
- MPO protein affects the reaction [hydroquinone results in increased cleavage of CASP8 protein] (PMID 15777082)
- Okadaic Acid inhibits the reaction [hydroquinone results in increased cleavage of CASP8 protein] (PMID 23288922)
- Lithium Chloride inhibits the reaction [hydroquinone results in increased expression of CASP9 protein modified form] (PMID 28886972)
- Okadaic Acid inhibits the reaction [hydroquinone results in increased cleavage of CASP9 protein] (PMID 23288922)
- XAV939 inhibits the reaction [hydroquinone results in decreased expression of CASP9 mRNA] (PMID 39179171)
- XAV939 inhibits the reaction [hydroquinone results in decreased expression of CASP9 protein] (PMID 39179171)
- CAT protein results in decreased susceptibility to hydroquinone (PMID 10193577)
- Lithium Chloride inhibits the reaction [hydroquinone results in decreased expression of CCND1 protein] (PMID 28886972)
- MIR7-2 promotes the reaction [hydroquinone results in increased expression of CCND1 protein] (PMID 37951342)
- XAV939 inhibits the reaction [hydroquinone results in increased expression of CCND1 mRNA] (PMID 39179171)
- XAV939 inhibits the reaction [hydroquinone results in increased expression of CCND1 protein] (PMID 39179171)
- MIR7-2 promotes the reaction [hydroquinone results in increased expression of CCNE1 protein] (PMID 37951342)
- MIR7-2 promotes the reaction [hydroquinone results in increased expression of CDK2 protein] (PMID 37951342)
- MIR7-2 promotes the reaction [hydroquinone results in increased expression of CDK4 protein] (PMID 37951342)
- SIRT1 protein affects the reaction [hydroquinone results in increased expression of CDKN1A protein] (PMID 27515134)
- CDKN2A protein affects the reaction [hydroquinone results in decreased expression of RB1 protein] (PMID 33932074)
- CDKN2A protein affects the reaction [hydroquinone results in decreased expression of TP53 protein] (PMID 33932074)
- CDKN2A protein affects the reaction [hydroquinone results in increased expression of MMP9 mRNA] (PMID 33932074)
- CDKN2A protein affects the reaction [hydroquinone results in increased expression of MMP9 protein] (PMID 33932074)
- PARP1 protein inhibits the reaction [hydroquinone results in decreased expression of CDKN2A protein] (PMID 33771647)
- hydroquinone inhibits the reaction [TNF protein results in increased phosphorylation of CHUK protein] (PMID 23288922)
- CNMD protein results in increased susceptibility to hydroquinone (PMID 19525446)
- Dactinomycin inhibits the reaction [hydroquinone results in increased expression of CNMD protein] (PMID 19525446)
- hydroquinone results in increased expression of and results in increased secretion of CNMD protein (PMID 19525446)
- NQO1 protein inhibits the reaction [CNMD protein results in increased susceptibility to hydroquinone] (PMID 19525446)
- NQO1 protein inhibits the reaction [hydroquinone results in increased expression of CNMD protein] (PMID 19525446)
- MMP14 protein inhibits the reaction [hydroquinone results in increased expression of COL1A1 protein] (PMID 18055817)
